One subsystem of sintGEM, a genome-scale metabolic model of Sungouiella intermedia: 49 reactions and 32 genes.

1. 2,3-diketo-5-methylthio-1-phosphopentane degradation reaction, EC 1.13.11.54, 3.1.3.77
   5-(methylsulfanyl)-2,3-dioxopentyl phosphate + 3 H2O -> 4-methylthio-2-oxobutanoate + formate + 6 H+ + phosphate  (cytoplasm)
   Genes: YEL038W [Seq_4897] and YMR009W [Seq_1969]
   Evidence: PMID 14506228

2. 2-oxo-4-methyl-3-carboxypentanoate decarboxylation, EC 2.6.1.42
   (2S)-2-isopropyl-3-oxosuccinate + H+ -> 4-methyl-2-oxopentanoate + CO2  (cytoplasm)
   Genes: YHR208W [Seq_584]
   KEGG R01652; MetaNetX MNXR102180

3. leucine transaminase, EC 2.6.1.42
   2-oxoglutarate + L-leucine <-> 4-methyl-2-oxopentanoate + L-glutamate  (cytoplasm)
   Genes: YHR208W [Seq_584]
   Evidence: PMID 9748245
   KEGG R01090; MetaNetX MNXR96229

4. 2-aminoadipate transaminase, EC 2.6.1.39, 2.6.1.57, 2.6.1.7
   2-oxoadipic acid + L-glutamate <-> 2-oxoglutarate + L-2-aminoadipate  (cytoplasm)
   Genes: YER152C [Seq_3845] or YGL202W [Seq_4947] or YJL060W [Seq_650]
   Evidence: PMID 10714900, 19342587
   KEGG R01939; MetaNetX MNXR95160

5. aspartate transaminase, EC 2.6.1.1
   2-oxoglutarate + L-aspartate <-> L-glutamate + oxaloacetate  (cytoplasm)
   Genes: YLR027C [Seq_4704] or YKL106W [Seq_985]
   Evidence: PMID 1859361
   KEGG R00355; MetaNetX MNXR96079

6. gamma-glutamylcysteine synthetase, EC 6.3.2.2
   ATP + L-cysteine + L-glutamate -> ADP + H+ + L-gamma-glutamyl-L-cysteine + phosphate  (cytoplasm)
   Genes: YJL101C [Seq_837]
   KEGG R00894; MetaNetX MNXR100074

7. glutathione synthetase, EC 6.3.2.3
   ATP + L-gamma-glutamyl-L-cysteine + L-glycine -> ADP + glutathione + H+ + phosphate  (cytoplasm)
   Genes: YOL049W [Seq_2341]
   KEGG R00497; MetaNetX MNXR100450

8. isoleucine transaminase, EC 2.6.1.42
   2-oxoglutarate + L-isoleucine <-> (S)-3-methyl-2-oxopentanoate + L-glutamate  (cytoplasm)
   Genes: YHR208W [Seq_584]
   Evidence: PMID 8798704
   KEGG R02199; MetaNetX MNXR96228

9. phenylalanine transaminase, EC 2.6.1.39, 2.6.1.57
   2-oxoglutarate + L-phenylalanine <-> keto-phenylpyruvate + L-glutamate  (cytoplasm)
   Genes: YGL202W [Seq_4947]
   Evidence: PMID 9491082, 9491083
   KEGG R00694; MetaNetX MNXR102631

10. tyrosine transaminase, EC 2.6.1.39, 2.6.1.57
   3-(4-hydroxyphenyl)pyruvate + L-glutamate <-> 2-oxoglutarate + L-tyrosine  (cytoplasm)
   Genes: YGL202W [Seq_4947]
   Evidence: PMID 9491082, 9491083
   KEGG R00734; MetaNetX MNXR105000

11. L-erythro-4-hydroxyglutamate:2-oxoglutarate aminotransferase, EC 2.6.1.1
   2-oxoglutarate + erythro-4-hydroxy-L-glutamic acid -> 4-hydroxy-2-oxoglutarate + L-glutamate  (cytoplasm)
   Genes: YLR027C [Seq_4704]
   MetaNetX MNXR97908

12. valine transaminase, EC 2.6.1.42
   2-oxoglutarate + L-valine <-> 3-methyl-2-oxobutanoate + L-glutamate  (cytoplasm)
   Genes: YHR208W [Seq_584]
   Evidence: PMID 9748245
   KEGG R01214; MetaNetX MNXR96230

13. tryptophan transaminase, EC 2.6.1.39, 2.6.1.57
   2-oxoglutarate + L-tryptophan -> indole-3-pyruvate + L-glutamate  (cytoplasm)
   Genes: YGL202W [Seq_4947]
   Evidence: PMID 9491082, 9491083
   KEGG R00684; MetaNetX MNXR104947

14. 2-oxo-4-methyl-3-carboxypentanoate decarboxylation, EC 2.6.1.42
   (2S)-2-isopropyl-3-oxosuccinate + H+ -> 4-methyl-2-oxopentanoate + CO2  (mitochondrion)
   Genes: YHR208W [Seq_584]
   KEGG R01652; MetaNetX MNXR102180

15. leucine transaminase, EC 2.6.1.42
   2-oxoglutarate + L-leucine <-> 4-methyl-2-oxopentanoate + L-glutamate  (mitochondrion)
   Genes: YHR208W [Seq_584]
   Evidence: PMID 8798704
   KEGG R01090; MetaNetX MNXR96229

16. aspartate transaminase, EC 2.6.1.1
   L-glutamate + oxaloacetate -> 2-oxoglutarate + L-aspartate  (mitochondrion)
   Genes: YKL106W [Seq_985]
   Evidence: PMID 1482685
   KEGG R00355; MetaNetX MNXR96079

17. isoleucine transaminase, EC 2.6.1.42
   2-oxoglutarate + L-isoleucine <-> (S)-3-methyl-2-oxopentanoate + L-glutamate  (mitochondrion)
   Genes: YHR208W [Seq_584]
   Evidence: PMID 8798704
   KEGG R02199; MetaNetX MNXR96228

18. valine transaminase, mitochondiral, EC 2.6.1.42
   2-oxoglutarate + L-valine <-> 3-methyl-2-oxobutanoate + L-glutamate  (mitochondrion)
   Genes: YHR208W [Seq_584]
   Evidence: PMID 9748245
   KEGG R01214; MetaNetX MNXR96230

19. L-erythro-4-hydroxyglutamate:2-oxoglutarate aminotransferase, EC 2.6.1.1
   2-oxoglutarate + erythro-4-hydroxy-L-glutamic acid -> 4-hydroxy-2-oxoglutarate + L-glutamate  (mitochondrion)
   Genes: YKL106W [Seq_985]
   MetaNetX MNXR97908

20. aspartate kinase, EC 2.7.2.4
   ATP + L-aspartate -> 4-phospho-L-aspartate + ADP  (cytoplasm)
   Genes: YER052C [Seq_3051]
   Evidence: PMID 9315655
   KEGG R00480; MetaNetX MNXR96085

21. aspartate-semialdehyde dehydrogenase, EC 1.2.1.11
   4-phospho-L-aspartate + H+ + NADPH -> L-aspartate 4-semialdehyde + NADP(+) + phosphate  (cytoplasm)
   Genes: YDR158W [Seq_3667]
   Evidence: PMID 2570346
   KEGG R02291; MetaNetX MNXR96039

22. homoserine dehydrogenase (NADH), EC 1.1.1.3
   H+ + L-aspartate 4-semialdehyde + NADH -> L-homoserine + NAD  (cytoplasm)
   Genes: YJR139C [Seq_3087]
   Evidence: PMID 8500624, 11341914
   KEGG R01775; MetaNetX MNXR100734

23. homoserine O-trans-acetylase, EC 2.3.1.31
   acetyl-CoA + L-homoserine -> CoA + O-acetyl-L-homoserine  (cytoplasm)
   Genes: YNL277W [Seq_5525]
   Evidence: PMID 16232856
   KEGG R01776; MetaNetX MNXR100736

24. cystathionine gamma-synthase, EC 2.5.1.48
   L-cysteine + O-acetyl-L-homoserine -> acetate + H+ + L-cystathionine  (cytoplasm)
   Genes: YML082W [Seq_2985]
   Evidence: PMID 10821189
   KEGG R03217; MetaNetX MNXR95637

25. cystathionine b-lyase, EC 4.4.1.8
   H2O + L-cystathionine -> ammonium + L-homocysteine + pyruvate  (cytoplasm)
   Genes: YGL184C [Seq_1830]
   Evidence: PMID 10922376
   MetaNetX MNXR96469

26. 5-methyltetrahydropteroyltriglutamate-homocysteine S-methyltransferase, EC 2.1.1.14
   5-methyltetrahydropteroyltri-L-glutamic acid + L-homocysteine -> L-methionine + tetrahydropteroyltri-L-glutamic acid  (cytoplasm)
   Genes: YER091C [Seq_4816]
   Evidence: PMID 3542720
   KEGG R04405; MetaNetX MNXR101555

27. methionine adenosyltransferase, EC 2.5.1.6
   ATP + H2O + L-methionine -> diphosphate + phosphate + S-adenosyl-L-methionine  (cytoplasm)
   Genes: YDR502C [Seq_1587]
   Evidence: PMID 194884
   KEGG R00177; MetaNetX MNXR101407

28. adenosylmethionine decarboxylase, EC 4.1.1.50
   H+ + S-adenosyl-L-methionine -> CO2 + S-adenosylmethioninamine  (cytoplasm)
   Genes: YOL052C [Seq_944]
   Evidence: PMID 3087344
   KEGG R00178; MetaNetX MNXR95455

29. spermidine synthase, EC 2.5.1.16
   putrescine + S-adenosylmethioninamine -> 5'-S-methyl-5'-thioadenosine + H+ + spermidine  (cytoplasm)
   Genes: YPR069C [Seq_2877]
   KEGG R01920; MetaNetX MNXR95860

30. 5'-methylthioadenosine phosphorylase, EC 2.4.2.28
   5'-S-methyl-5'-thioadenosine + phosphate -> adenine + S-methyl-5-thio-alpha-D-ribose 1-phosphate  (cytoplasm)
   Genes: YLR017W [Seq_4511]
   Evidence: PMID 14506228
   KEGG R01402; MetaNetX MNXR101745

31. spermine synthase, EC 2.5.1.22
   S-adenosylmethioninamine + spermidine -> 5'-S-methyl-5'-thioadenosine + H+ + spermine  (cytoplasm)
   Genes: YLR146C [Seq_1266]
   KEGG R02869; MetaNetX MNXR96042

32. homocysteine S-methyltransferase, EC 2.1.1.10
   L-homocysteine + S-adenosyl-L-methionine -> H+ + L-methionine + S-adenosyl-L-homocysteine  (cytoplasm)
   Genes: YPL273W [Seq_4737]
   Evidence: PMID 11013242
   KEGG R00650; MetaNetX MNXR100577

33. adenosylhomocysteinase, EC 3.3.1.1
   H2O + S-adenosyl-L-homocysteine -> adenosine + L-homocysteine  (cytoplasm)
   Genes: YER043C [Seq_3939]
   Evidence: PMID 15556636
   KEGG R00192; MetaNetX MNXR95492

34. cystathionine beta-synthase, EC 4.2.1.22
   L-homocysteine + L-serine -> H2O + L-cystathionine  (cytoplasm)
   Genes: YGR155W [Seq_4460]
   Evidence: PMID 10766767
   KEGG R01290; MetaNetX MNXR97019

35. cystathionine g-lyase, EC 4.4.1.1
   H2O + L-cystathionine -> 2-oxobutanoate + ammonium + L-cysteine  (cytoplasm)
   Genes: YAL012W [Seq_878]
   Evidence: PMID 1577698
   MetaNetX MNXR97012

36. O-succinylhomoserine lyase (L-cysteine), EC 4.4.1.1
   L-cysteine + O-succinyl-L-homoserine <-> H+ + L-cystathionine + succinate  (cytoplasm)
   Genes: YML082W [Seq_2985] or YAL012W [Seq_878]
   Evidence: PMID 8511969
   KEGG R03260; MetaNetX MNXR104380

37. methionine synthase, EC 2.1.1.14
   5-methyltetrahydrofolate + L-homocysteine -> H+ + L-methionine + THF  (cytoplasm)
   Genes: YER091C [Seq_4816]
   Evidence: PMID 16083849
   KEGG R00946; MetaNetX MNXR101481

38. O-acetylhomoserine (thiol)-lyase, EC 2.5.1.47, 2.5.1.49
   methanethiol + O-acetyl-L-homoserine -> acetate + H+ + L-methionine  (cytoplasm)
   Genes: YLR303W [Seq_3670]
   Evidence: PMID 15042590
   KEGG R00651; MetaNetX MNXR95634

39. O-acetylhomoserine (thiol)-lyase, EC 2.5.1.47, 2.5.1.49
   hydrogen sulfide + O-acetyl-L-homoserine -> acetate + H+ + L-homocysteine  (cytoplasm)
   Genes: YLR303W [Seq_3670]
   Evidence: PMID 15042590
   KEGG R01287; MetaNetX MNXR95631

40. homoserine dehydrogenase (NADP), EC 1.1.1.3
   H+ + L-aspartate 4-semialdehyde + NADPH -> L-homoserine + NADP(+)  (cytoplasm)
   Genes: YJR139C [Seq_3087]
   Evidence: PMID 8500624
   KEGG R01775; MetaNetX MNXR100734

41. cysteine synthase, EC 2.5.1.47, 2.5.1.49
   hydrogen sulfide + O-acetyl-L-serine -> acetate + H+ + L-cysteine  (cytoplasm)
   Genes: YLR303W [Seq_3670]
   Evidence: PMID 21623372, 7765825
   KEGG R00897; MetaNetX MNXR97007

42. L-serine deaminase, EC 4.3.1.17, 4.3.1.19
   L-serine -> ammonium + pyruvate  (cytoplasm)
   Genes: YCL064C [Seq_4516] or YCL064C [Seq_5112]
   Evidence: PMID 2194168
   MetaNetX MNXR104339

43. L-threonine deaminase, EC 4.3.1.17, 4.3.1.19
   L-threonine -> 2-oxobutanoate + ammonium  (cytoplasm)
   Genes: YCL064C [Seq_4516] or YCL064C [Seq_5112]
   Evidence: PMID 1628804
   MetaNetX MNXR104714

44. malate dehydrogenase, EC 1.1.1.37
   (S)-malate + NAD <-> H+ + NADH + oxaloacetate  (mitochondrion)
   Genes: YKL085W [Seq_4455]
   Evidence: PMID 9175438
   KEGG R00342; MetaNetX MNXR101439

45. malate dehydrogenase, peroxisomal, EC 1.1.1.37
   (S)-malate + NAD <-> H+ + NADH + oxaloacetate  (peroxisome)
   Genes: YDL078C [Seq_1274]
   Evidence: PMID 9175438
   KEGG R00342; MetaNetX MNXR101439

46. aspartate transaminase, EC 2.6.1.1
   2-oxoglutarate + L-aspartate <-> L-glutamate + oxaloacetate  (peroxisome)
   Genes: YLR027C [Seq_4704]
   Evidence: PMID 9288922
   KEGG R00355; MetaNetX MNXR96079

47. tyrosine transaminase, EC 2.6.1.1
   3-(4-hydroxyphenyl)pyruvate + L-glutamate -> 2-oxoglutarate + L-tyrosine  (peroxisome)
   Genes: YLR027C [Seq_4704]
   KEGG R00734; MetaNetX MNXR105000

48. L-erythro-4-hydroxyglutamate:2-oxoglutarate aminotransferase, EC 2.6.1.1
   2-oxoglutarate + erythro-4-hydroxy-L-glutamic acid -> 4-hydroxy-2-oxoglutarate + L-glutamate  (peroxisome)
   Genes: YLR027C [Seq_4704]
   MetaNetX MNXR97908

49. purine-nucleoside phosphorylase, EC 2.4.2.1, 2.4.2.28, 3.2.2.3
   nicotinamide ribose + phosphate -> alpha-D-ribose 1-phosphate(2-) + H+ + nicotinamide  (cytoplasm)
   Genes: YDR400W [Seq_3773] and YLR017W [Seq_4511] and YLR209C [Seq_3604]
   Evidence: PMID 17482543
   MetaNetX MNXR103048

Genes: YEL038W, YMR009W, YER152C, YGL202W, YJL060W, YHR208W, YLR017W, YER091C, YER043C, YOL052C, YER052C, YLR027C, YKL106W, YDR158W, YGL184C, YGR155W, YAL012W, YML082W, YLR303W, YJL101C, YOL049W, YPL273W, YJR139C, YNL277W, YCL064C, YKL085W, YDL078C, YDR502C, YDR400W, YLR209C, YPR069C, YLR146C

Subsystem: Cysteine and methionine metabolism